Pathway figure: Sublytic MAC activation in RPE-cells increases regulated VEGF secretion
Paper: Sublytic Membrane-Attack-Complex (MAC) Activation Alters Regulated Rather than Constitutive Vascular Endothelial Growth Factor (VEGF) Secretion in Retinal Pigment Epithelium Monolayers. Kannan Kunchithapautham, et al. J Biol Chem. 2011 Jul 8;286(27):23717-23724. PMC3129152, FIGURE 5
Text mining of the figure suggests these Homo sapiens genes: C8A, ZFP36, C8G, VEGFC, C9, VEGFA, KDR, C5, C7, C8B, VEGFB, MAPK1, MAPK3, VEGFD, KRAS, PGF, SRC, HRAS, NRAS, C6

Caption: Sublytic MAC activation in RPE-cells increases regulated VEGF secretion. VEGF, which is present in granular vesicles, is secreted via exocytosis triggered by Ca2+. Sublytic complement activation, results in the influx of Ca2+ and Na+ ions, which triggers both Ca2+-activated pathways and also depolarizes the cell membrane. Membrane depolarization activates voltage-dependent calcium channels (VDCC), allowing for the local influx of Ca2+ required for exocytosis. VDCC activation can be amplified by MAC-mediated influx of Ca2+ leading to Src activation. Ca2+ influx also activates the Ras/Erk pathway known to be involved in the regulated secretion of VEGF. Thus, sublytic MAC formation engages at least two intracellular signaling pathways that result in regulated VEGF secretion: Src/VDCC and Ras/Erk. The inhibitor experiments also revealed crosstalk between these two pathways. Finally, both Ras- and Erk-mediated signaling have been reported to inhibit zfp, which in turn results in increased VEGF expression. Thus, we hypothesize that sublytic MAC-activation engages pathways involved in regulated VEGF secretion rather than basal VEGF release.
